Type: synthetic organic, approved drug

Targets:
TAS2R38 [TAS2R38] (agonist; pEC50 4.0; human; PMID 23632915)
thyroid peroxidase [TPO] (inhibitor, inhibition; human; PMID 748042)

Ligand: methimazole